BioModels BIOMD0000000806: Eftimie2019-Macrophages Plasticity

Organism: Mus musculus; Vesicular stomatitis virus
Publication: PMID 31410657
Annotated as: DOID:4159, EFO:0000311, GO:0002837, DOID:162, NCIT:C62713

This a model from the article: Investigating Macrophages Plasticity Following Tumour–Immune Interactions During Oncolytic Therapies R. Eftimie, G. Eftimie. Acta Biotheoretica. Abstract: Over the last few years, oncolytic virus therapy has been recognised as a promising approach in cancer treatment, due to the potential of these viruses to induce systemic anti-tumour immunity and selectively killing tumour cells. However, the effectiveness of these viruses depends significantly on their interactions with the host immune responses, both innate (e.g., macrophages, which accumulate in high numbers inside solid tumours) and adaptive (e.g., [Formula: see text] T cells). In this article, we consider a mathematical approach to investigate the possible outcomes of the complex interactions between two extreme types of macrophages (M1 and M2 cells), effector [Formula: see text] T cells and an oncolytic Vesicular Stomatitis Virus (VSV), on the growth/elimination of B16F10 melanoma. We discuss, in terms of VSV, [Formula: see text] and macrophages levels, two different types of immune responses which could ensure tumour control and eventual elimination. We show that both innate and adaptive anti-tumour immune responses, as well as the oncolytic virus, could be very important in delaying tumour relapse and eventually eliminating the tumour. Overall this study supports the use mathematical modelling to increase our understanding of the complex immune interaction following oncolytic virotherapies. However, the complexity of the model combined with a lack of sufficient data for model parametrisation has an impact on the possibility of making quantitative predictions.

Compartments: compartment (size 1) NCIT:C14424, NCIT:C13413

Species
- UnInfected_Tumour_Cells(Xu): symbol UnInfected_Tumour_Cells_Xu; initial 500000; EFO:0000311; BTO:0002014
- Infected_Tumour_Cells(Xi): symbol Infected_Tumour_Cells_Xi; initial 0; BTO:0002014; EFO:0000311; BTO:0000152
- Virus(Xv): symbol Virus_Xv; initial 0
- Effector_Cytotoxic_CD8_TCells (Xe): symbol Effector_Cytotoxic_CD8_TCells__Xe; initial 0; CL:0000794
- M1_Macrophage(Xm1): symbol M1_Macrophage_Xm1; initial 0; NCIT:C156004
- M2_Macrophage(Xm2): symbol M2_Macrophage_Xm2; initial 0; NCIT:C123783

Reactions
1. Uninfected tumour cell logistic growth: (nothing) => UnInfected_Tumour_Cells(Xu)
   rate = compartment * function_for_uninfected_tumour_cell_logistic_growth_1(K, UnInfected_Tumour_Cells_Xu, r)
   GO:0040007
2. Uninfected tumour cell infection: UnInfected_Tumour_Cells(Xu) => Infected_Tumour_Cells(Xi)
   modifier: Virus(Xv) (raises the rate)
   rate = compartment * function_for_uninfected_tumour_cell_infection_1(UnInfected_Tumour_Cells_Xu, Virus_Xv, d_v, v_h_u)
   GO:0019089
3. Uninfected tumour cell elimination 1: UnInfected_Tumour_Cells(Xu) => (nothing)
   modifier: Effector_Cytotoxic_CD8_TCells (Xe) (raises the rate)
   rate = compartment * function_for_uninfected_tumour_cell_elimination_1_1(Effector_Cytotoxic_CD8_TCells__Xe, UnInfected_Tumour_Cells_Xu, d_u, h_e)
4. Uninfected tumour cell elimination 2: UnInfected_Tumour_Cells(Xu) => (nothing)
   modifiers: M1_Macrophage(Xm1) (raises the rate), M2_Macrophage(Xm2) (lowers the rate)
   rate = compartment * function_for_uninfected_tumour_cell_elimination_2_1(M1_Macrophage_Xm1, M2_Macrophage_Xm2, UnInfected_Tumour_Cells_Xu, d_m1, h_m)
5. Uninfected tumour cell growth;M2: (nothing) => UnInfected_Tumour_Cells(Xu)
   modifier: M2_Macrophage(Xm2) (raises the rate)
   rate = compartment * function_for_uninfected_tumour_cell_growth_M2_1(M2_Macrophage_Xm2, UnInfected_Tumour_Cells_Xu, d_m2, h_m)
   GO:0040007
6. Infected tumour cell death: Infected_Tumour_Cells(Xi) => (nothing)
   rate = compartment * delta_i * Infected_Tumour_Cells_Xi
7. virus growth: (nothing) => Virus(Xv)
   modifier: Infected_Tumour_Cells(Xi) (raises the rate)
   rate = compartment * function_for_virus_growth_1(Infected_Tumour_Cells_Xi, b, delta_i)
   GO:0040007
8. Infected tumour cell elimination 1: Infected_Tumour_Cells(Xi) => (nothing)
   modifiers: Infected_Tumour_Cells(Xi), Effector_Cytotoxic_CD8_TCells (Xe) (raises the rate)
   rate = compartment * function_for_infected_tumour_cell_elimination_1_1(Effector_Cytotoxic_CD8_TCells__Xe, Infected_Tumour_Cells_Xi, h_e, v_d_u)
9. Infected tumour cell elimination 2: Infected_Tumour_Cells(Xi) => (nothing)
   modifiers: Infected_Tumour_Cells(Xi), M1_Macrophage(Xm1) (raises the rate), M2_Macrophage(Xm2) (lowers the rate)
   rate = compartment * function_for_infected_tumour_cell_elimination_2_1(Infected_Tumour_Cells_Xi, M1_Macrophage_Xm1, M2_Macrophage_Xm2, h_m, v_d_m1)
10. virus injection: (nothing) => Virus(Xv)
   rate = compartment * Constant_flux__irreversible(H)
   GO:0035737
11. virus death: Virus(Xv) => (nothing)
   modifier: Virus(Xv)
   rate = compartment * omega * Virus_Xv
12. virus clearance 1: Virus(Xv) => (nothing)
   modifiers: Virus(Xv), M1_Macrophage(Xm1) (raises the rate), M2_Macrophage(Xm2) (lowers the rate)
   rate = compartment * function_for_virus_clearance_1_1(M1_Macrophage_Xm1, M2_Macrophage_Xm2, Virus_Xv, h_m, v_d_m1)
13. virus clearance 2: Virus(Xv) => (nothing)
   modifiers: Virus(Xv), Effector_Cytotoxic_CD8_TCells (Xe) (raises the rate)
   rate = compartment * function_for_virus_clearance_2_1(Effector_Cytotoxic_CD8_TCells__Xe, Virus_Xv, h_e, v_d_u)
14. M1 activation 1: (nothing) => M1_Macrophage(Xm1)
   modifiers: Infected_Tumour_Cells(Xi) (raises the rate), Virus(Xv) (raises the rate)
   rate = compartment * function_for_M1_activation_1_1(Infected_Tumour_Cells_Xi, Virus_Xv, v_a_1)
15. M1 activation 2: (nothing) => M1_Macrophage(Xm1)
   modifier: UnInfected_Tumour_Cells(Xu) (raises the rate)
   rate = compartment * function_for_M1_activation_2_1(UnInfected_Tumour_Cells_Xu, u_a_1)
16. M1 recruitment: (nothing) => M1_Macrophage(Xm1)
   modifier: M2_Macrophage(Xm2) (lowers the rate)
   rate = compartment * function_for_M1_recruitment_1(M, M1_Macrophage_Xm1, M2_Macrophage_Xm2, p_m1)
   GO:1905517
17. M1 to M2 repolarisation: M1_Macrophage(Xm1) => M2_Macrophage(Xm2)
   modifier: UnInfected_Tumour_Cells(Xu) (raises the rate)
   rate = compartment * function_for_M1_to_M2_repolarisation_1(M1_Macrophage_Xm1, UnInfected_Tumour_Cells_Xu, h_u, o_r_m1, u_r_m1)
   GO:0048246
18. M2 to M1 repolarisation: M2_Macrophage(Xm2) => M1_Macrophage(Xm1)
   modifier: Virus(Xv) (raises the rate)
   rate = compartment * function_for_M2_to_M1_repolarisation_1(M2_Macrophage_Xm2, Virus_Xv, h_v, o_r_m2, v_r_m2)
   GO:0048246
19. M1 death: M1_Macrophage(Xm1) => (nothing)
   rate = compartment * d_em1 * M1_Macrophage_Xm1
20. M2 activation: (nothing) => M2_Macrophage(Xm2)
   modifier: UnInfected_Tumour_Cells(Xu) (raises the rate)
   rate = compartment * function_for_M2_activation_1(UnInfected_Tumour_Cells_Xu, u_a_2)
   GO:0042116
21. M2 growth: (nothing) => M2_Macrophage(Xm2)
   modifier: M1_Macrophage(Xm1) (lowers the rate)
   rate = compartment * function_for_M2_growth_1(M, M1_Macrophage_Xm1, M2_Macrophage_Xm2, p_m2)
   GO:0040007
22. M2 death: M2_Macrophage(Xm2) => (nothing)
   rate = compartment * d_em2 * M2_Macrophage_Xm2
23. T cells activation: (nothing) => Effector_Cytotoxic_CD8_TCells (Xe)
   modifiers: M1_Macrophage(Xm1) (raises the rate), M2_Macrophage(Xm2) (lowers the rate)
   rate = compartment * function_for_T_cells_activation_1(M1_Macrophage_Xm1, M2_Macrophage_Xm2, h_m, p_e)
24. T cells death: Effector_Cytotoxic_CD8_TCells (Xe) => (nothing)
   rate = compartment * d_ee * Effector_Cytotoxic_CD8_TCells__Xe
25. T cells inactivation: Effector_Cytotoxic_CD8_TCells (Xe) => (nothing)
   modifier: UnInfected_Tumour_Cells(Xu) (raises the rate)
   rate = compartment * function_for_T_cells_inactivation_1(Effector_Cytotoxic_CD8_TCells__Xe, UnInfected_Tumour_Cells_Xu, d_t)
   GO:0002870

Functions
- Constant_flux__irreversible(v) = v
- function_for_uninfected_tumour_cell_logistic_growth_1(K, UnInfected_Tumour_Cells_Xu, r) = r * UnInfected_Tumour_Cells_Xu * (1 - UnInfected_Tumour_Cells_Xu / K)
- function_for_uninfected_tumour_cell_infection_1(UnInfected_Tumour_Cells_Xu, Virus_Xv, d_v, v_h_u) = d_v * Virus_Xv * UnInfected_Tumour_Cells_Xu / (v_h_u + UnInfected_Tumour_Cells_Xu)
- function_for_uninfected_tumour_cell_elimination_1_1(Effector_Cytotoxic_CD8_TCells__Xe, UnInfected_Tumour_Cells_Xu, d_u, h_e) = d_u * UnInfected_Tumour_Cells_Xu * Effector_Cytotoxic_CD8_TCells__Xe / (h_e + Effector_Cytotoxic_CD8_TCells__Xe)
- function_for_uninfected_tumour_cell_elimination_2_1(M1_Macrophage_Xm1, M2_Macrophage_Xm2, UnInfected_Tumour_Cells_Xu, d_m1, h_m) = d_m1 * UnInfected_Tumour_Cells_Xu * M1_Macrophage_Xm1 / (h_m + M2_Macrophage_Xm2)
- function_for_uninfected_tumour_cell_growth_M2_1(M2_Macrophage_Xm2, UnInfected_Tumour_Cells_Xu, d_m2, h_m) = d_m2 * UnInfected_Tumour_Cells_Xu * M2_Macrophage_Xm2 / (h_m + M2_Macrophage_Xm2)
- function_for_virus_growth_1(Infected_Tumour_Cells_Xi, b, delta_i) = delta_i * b * Infected_Tumour_Cells_Xi
- function_for_infected_tumour_cell_elimination_1_1(Effector_Cytotoxic_CD8_TCells__Xe, Infected_Tumour_Cells_Xi, h_e, v_d_u) = v_d_u * Infected_Tumour_Cells_Xi * Effector_Cytotoxic_CD8_TCells__Xe / (h_e + Effector_Cytotoxic_CD8_TCells__Xe)
- function_for_infected_tumour_cell_elimination_2_1(Infected_Tumour_Cells_Xi, M1_Macrophage_Xm1, M2_Macrophage_Xm2, h_m, v_d_m1) = v_d_m1 * Infected_Tumour_Cells_Xi * M1_Macrophage_Xm1 / (h_m + M2_Macrophage_Xm2)
- function_for_virus_clearance_1_1(M1_Macrophage_Xm1, M2_Macrophage_Xm2, Virus_Xv, h_m, v_d_m1) = v_d_m1 * Virus_Xv * M1_Macrophage_Xm1 / (h_m + M2_Macrophage_Xm2)
- function_for_virus_clearance_2_1(Effector_Cytotoxic_CD8_TCells__Xe, Virus_Xv, h_e, v_d_u) = v_d_u * Virus_Xv * Effector_Cytotoxic_CD8_TCells__Xe / (h_e + Effector_Cytotoxic_CD8_TCells__Xe)
- function_for_M1_activation_1_1(Infected_Tumour_Cells_Xi, Virus_Xv, v_a_1) = v_a_1 * (Infected_Tumour_Cells_Xi + Virus_Xv)
- function_for_M1_activation_2_1(UnInfected_Tumour_Cells_Xu, u_a_1) = u_a_1 * UnInfected_Tumour_Cells_Xu
- function_for_M1_recruitment_1(M, M1_Macrophage_Xm1, M2_Macrophage_Xm2, p_m1) = p_m1 * M1_Macrophage_Xm1 * (1 - (M1_Macrophage_Xm1 + M2_Macrophage_Xm2) / M)
- function_for_M1_to_M2_repolarisation_1(M1_Macrophage_Xm1, UnInfected_Tumour_Cells_Xu, h_u, o_r_m1, u_r_m1) = M1_Macrophage_Xm1 * (o_r_m1 + u_r_m1 * UnInfected_Tumour_Cells_Xu / (h_u + UnInfected_Tumour_Cells_Xu))
- function_for_M2_to_M1_repolarisation_1(M2_Macrophage_Xm2, Virus_Xv, h_v, o_r_m2, v_r_m2) = M2_Macrophage_Xm2 * (o_r_m2 + v_r_m2 * Virus_Xv / (h_v + Virus_Xv))
- function_for_M2_activation_1(UnInfected_Tumour_Cells_Xu, u_a_2) = u_a_2 * UnInfected_Tumour_Cells_Xu
- function_for_M2_growth_1(M, M1_Macrophage_Xm1, M2_Macrophage_Xm2, p_m2) = p_m2 * M2_Macrophage_Xm2 * (1 - (M1_Macrophage_Xm1 + M2_Macrophage_Xm2) / M)
- function_for_T_cells_activation_1(M1_Macrophage_Xm1, M2_Macrophage_Xm2, h_m, p_e) = p_e * M1_Macrophage_Xm1 / (h_m + M2_Macrophage_Xm2)
- function_for_T_cells_inactivation_1(Effector_Cytotoxic_CD8_TCells__Xe, UnInfected_Tumour_Cells_Xu, d_t) = d_t * UnInfected_Tumour_Cells_Xu * Effector_Cytotoxic_CD8_TCells__Xe

Parameters
r = 0.924 1/ms; K = 3.3e+09 1; d_v = 0.011; v_h_u = 100000; d_u = 0.44; h_e = 1; d_m1 = 0.01; h_m = 1000; d_m2 = 0.4; delta_i = 0.475 1/ms; b = 2500; v_d_u = 4.4 1/ms
v_d_m1 = 1.5 1/ms; H = 0; omega = 2 1/ms; d_em1 = 0.2; v_a_1 = 1e-06 1/ms; u_a_1 = 3e-06 1/ms; p_m1 = 0.22 1/ms; M = 1e+08; o_r_m1 = 0.001 1/ms; o_r_m2 = 0.001 1/ms; u_r_m1 = 4 1/ms; v_r_m2 = 0.5 1/ms
p_m2 = 0.22 1/ms; h_u = 5e+09; h_v = 0.105636; d_em2 = 0.2 1/ms; u_a_2 = 4e-08 1/ms; d_ee = 0.4 1/ms; p_e = 2070 1/ms; d_t = 1e-10 1/ms

Events
- Heaviside function at 10: when time >= 10, set H = H + 2 * 10^7
- Heaviside function at 11: when time >= 11, set H = H - 2 * 10^7
- Heaviside function at 13: when time >= 13, set H = H + 2 * 10^7
- Heaviside function at 14: when time >= 14, set H = H - 2 * 10^7
- dm1 at 11: when time >= 11, set d_m1 = d_m1 + 0.28
- du at 15: when time >= 15, set d_u = d_u + 0.41